avenacin biosynthesis, initial reactions

Organism: Arabidopsis thaliana
Source: AraCyc PMN 17

Identifier: PWY-6115
Pathway class: Triterpenoid Biosynthesis
Linked pathways: cycloartenol -> phytosterol biosynthesis (plants); (3S)-2,3-epoxy-2,3-dihydrosqualene -> epoxysqualene biosynthesis

Summary:
Avenacin is an antifungal saponin in which the aglycones are β-amyrin-derived pentacyclic triterpenoids esterified with either N-methylanthranilic acid or benzoic acid. The sugar unit is a branched trisaccharide. They are found exclusively in Avena (oat) roots and have been implicated in the resistance of Avena seedlings to the fungal soil pathogen Gaeumannomyces graminis var. tritici, the causal agent of `take-all' disease of wheat and barley. The pentacyclic triterpenoid part of the avenacins like the tetracyclic triterpenoid ring system of the phytosterols and their conjugates, is formed from mevalonic acid by way of isopentenyl diphosphate, farnesyl diphosphate and 2,3-oxidosqualene. The avenacin and phytosterol pathways then diverge with the cyclization of (3S)-2,3-epoxy-2,3-dihydrosqualene to form the β-amyrin needed for avenacin biosynthesis and the cycloartenol needed for phytosterol biosynthesis. The formation of avenacin from β-amyrin requires: (i) extensive oxyfunctionalization of the pentacyclic triterpenoid nucleus of β-amyrin, (ii) esterification of the partly or fully functionalized β-amyrin nucleus with either N-methylanthranilate, which forms avenacin and avenacin B-1 or benzoate which generates avenacin A-2 and avenacin B-2, respectively [PMID 10872206, 23532069].

Steps:
1. (3S)-2,3-epoxy-2,3-dihydrosqualene => β-amyrin (EC 5.4.99.39; RXN-7570)
   enzyme: beta-amyrin synthase, encoded by AT1G78955, AT1G78950, AT1G78480, AT3G29255, AT5G36150, AT1G66960
   enzyme: β-amyrin synthase, encoded by LUP1 (AT1G78970); evidence: PMID 10930257. Note: In Arabidopsis thaliana, the gene LUP1 was heterogously expressed in a Saccharomyces cerevisiae yeast mutant unable to cyclize oxidosqualene and therefore lacking background activity [PMID 9883589, 10930257]. This enzyme was shown to allow the formation of a variety of triterpene compounds including lupeol (39%), lupan-3β,20-diol (39%), β-amyrin (8%), germanicol (7%), taraxasterol (4%) and Ψ-taraxasterol (3%) [PMID 10930257].
   enzyme: lupeol synthase, encoded by AT1G78500; evidence: PMID 17263431, 11247608
   enzyme: β-amyrin synthase, encoded by LUP2 (AT1G78960); evidence: PMID 11247608, 9883589. Note: The cDNA encoding the protein (AtLUP2) that catalyzes the formation of pentacyclic triterpenoids such as α- and β-amyrin and lupeol has been isolated from Arabidopsis thaliana. The protein was recombinant expressed in yeast and its molecular function classified as a β-amyrin synthase. The recombinant protein formed 85% α- and β-amyrin with β-amyrin being the predominant product and 15% lupeol [PMID 11247608]. It has been concluded that AtLUP2 is more involved in the formation of β-amyrin than in other triterpenoids such as lupeol which biosynthesis (lupeol biosynthesis) is catalyzed by AtLUP1 [PMID 9883589].
2. (3S)-2,3-epoxy-2,3-dihydrosqualene => cycloartenol (EC 5.4.99.8; CYCLOARTENOL-SYNTHASE-RXN)
   enzyme: cycloartenol synthase, encoded by CAS1 (AT2G07050)

Genes (10): CAMS1, LUP1, AT1G78500, BAS, AT1G78480, LUP2, AT3G29255, PEN3, LUP5, CAS1
